# Adrenomedullin 2-CALCRL-RAMP2 complex

Organism: Homo sapiens
Source: CORUM
Cell line: in vitro
Purification: fluorescence polarization spectroscopy
Reference: PMID 30139742

The cardioprotective vasodilator peptide adrenomedullin 2/intermedin (AM2/IMD) and the related adrenomedullin (AM) and calcitonin gene-related peptide (CGRP) signal through three heterodimeric receptors comprising the calcitonin receptor-like class B G protein-coupled receptor (CLR) and a variable receptor activity-modifying protein (RAMP1, -2, or -3) that determines ligand selectivity. AM2/IMD binds the three purified RAMP-CLR extracellular domain (ECD) complexes with a selectivity profile that is distinct from those of CGRP and AM. AM2/IMD bound all three ECD complexes but preferred the CGRP and AM2 receptor complexes (PMID: 30139742). ADM2 is post-translationally cleaved into two chains, adrenomedullin 2 and intermedin-short, the ADM2-derived peptide in this complex is adrenomedullin 2.

Subunits (3):
- RAMP2 (receptor activity modifying protein 2): Receptor activity-modifying protein 2
- ADM2 (adrenomedullin 2): Protein ADM2
- CALCRL (calcitonin receptor like receptor): Calcitonin gene-related peptide type 1 receptor

Synonyms: AM2-CLR-RAMP2 complex
Functions: G protein-coupled receptor signaling pathway; vasodilation; adrenomedullin receptor signaling pathway
Disease: AM2/IMD is widely expressed, and its actions include hypothalamic-pituitary-adrenal axis activation; protective effects in hypertension, heart attack, heart failure, and ischemia reperfusion injury; and promotion of adipocyte browning and reduction of insulin resistance and obesity(PMID: 30139742).
